A biochemical reaction

Equation:
1-Hexacosanoyl-2-acyl-[phosphoglycerolipid] + 2 Ferrocytochrome b5 + Oxygen + 2 H+ <=> 1-[(17Z)-Hexacos-17-enoyl]-2-acyl-[phosphoglycerolipid] + 2 Ferricytochrome b5 + 2 H2O

Compounds:
* H2O (C00001, H2O)
* Oxygen (C00007, O2)
* H+ (C00080, H)
* Ferricytochrome b5 (C00996)
* Ferrocytochrome b5 (C00999)
* 1-Hexacosanoyl-2-acyl-[phosphoglycerolipid] (C22017, C30H57O8PR2)
* 1-[(17Z)-Hexacos-17-enoyl]-2-acyl-[phosphoglycerolipid] (C22018, C30H55O8PR2)

Substrate-product pairs:
* 1-Hexacosanoyl-2-acyl-[phosphoglycerolipid] / 1-[(17Z)-Hexacos-17-enoyl]-2-acyl-[phosphoglycerolipid] (RC00917)

Name of this reaction: very-long-chain acyl-[glycerolipid],ferrocytochrome b5:oxygen oxidoreductase (omega9,omega8-cis-dehydrogenating)
KEGG reaction R12233

Enzymes:
* very-long-chain acyl-lipid omega-9 desaturase (EC 1.14.19.75)
